4-hydroxy-3,5-dimethoxyphenethylamine + S-adenosyl-L-methionine = mescaline + S-adenosyl-L-homocysteine + H(+)
Rhea reaction RHEA:81059

Left side:
- 4-hydroxy-3,5-dimethoxyphenethylamine [4-hydroxy-3,5-dimethoxyphenethylaminium]: CHEBI:231768; formula C10H16NO3, charge 1; SMILES COc1cc(CC[NH3+])cc(OC)c1O
- S-adenosyl-L-methionine [S-adenosyl-L-methionine zwitterion]: CHEBI:59789; formula C15H23N6O5S, charge 1; SMILES C[S+](CC[C@H]([NH3+])C(=O)[O-])C[C@H]1O[C@@H](n2cnc3c(N)ncnc32)[C@H](O)[C@@H]1O
Right side:
- mescaline [mescalinium]: CHEBI:231762; formula C11H18NO3, charge 1; SMILES COc1cc(CC[NH3+])cc(OC)c1OC
- S-adenosyl-L-homocysteine [S-adenosyl-L-homocysteine zwitterion]: CHEBI:57856; formula C14H20N6O5S, charge 0; SMILES Nc1ncnc2c1ncn2[C@@H]1O[C@H](CSCC[C@H]([NH3+])C(=O)[O-])[C@@H](O)[C@H]1O
- H(+) [hydron]: CHEBI:15378; formula H, charge 1; SMILES [H+]
Reaction SMILES (left to right): COC1=CC(CC[NH3+])=CC(OC)=C1O.C[S+](CC[C@H]([NH3+])C(=O)[O-])C[C@H]1O[C@@H](N2C=NC3=C2N=CN=C3N)[C@H](O)[C@@H]1O>>COC1=CC(CC[NH3+])=CC(OC)=C1OC.NC1=NC=NC2=C1N=CN2[C@@H]1O[C@H](CSCC[C@H]([NH3+])C(=O)[O-])[C@@H](O)[C@H]1O.[H+]
Status: approved, chemically balanced.

Enzymes curated in Swiss-Prot (3 proteins, 1 organisms):
- Lophophora williamsii (Peyote) (Echinocactus williamsii): OMT12, O-methyltransferase 12 (A0AA51Z0J6; physiological direction left-to-right; experimental; PMID:37675639); OMT10, O-methyltransferase 10 (P0DXJ7; physiological direction left-to-right; experimental; PMID:38835170); OMT11, O-methyltransferase 11 (P0DXJ8; physiological direction left-to-right; experimental; PMID:38835170)

Literature: PMID:37675639, PMID:38835170
